Source: MiMeDB, the Microbial Metabolites Database

## Reactions (main precursor => main product)
CL(10:0/10:0/20:0/26:0) => 2-MLCL(10:0/0:0/20:0/26:0); enzyme: Cardiolipin-specific deacylase 1, mitochondrial; found in 2 microbes, among them Saccharomyces cerevisiae, Schizosaccharomyces pombe; source RHEA
CL(10:0/10:0/20:0/26:1(11Z)) => 2-MLCL(10:0/0:0/20:0/26:1(11Z)); enzyme: Cardiolipin-specific deacylase 1, mitochondrial; found in 2 microbes, among them Saccharomyces cerevisiae, Schizosaccharomyces pombe; source RHEA
CL(10:0/10:0/20:0/28:0) => 2-MLCL(10:0/0:0/20:0/28:0); enzyme: Cardiolipin-specific deacylase 1, mitochondrial; found in 2 microbes, among them Saccharomyces cerevisiae, Schizosaccharomyces pombe; source RHEA
CL(10:0/10:0/20:0/28:1(11Z)) => 2-MLCL(10:0/0:0/20:0/28:1(11Z)); enzyme: Cardiolipin-specific deacylase 1, mitochondrial; found in 2 microbes, among them Saccharomyces cerevisiae, Schizosaccharomyces pombe; source RHEA
CL(10:0/10:0/20:0/30:0) => 2-MLCL(10:0/0:0/20:0/30:0); enzyme: Cardiolipin-specific deacylase 1, mitochondrial; found in 2 microbes, among them Saccharomyces cerevisiae, Schizosaccharomyces pombe; source RHEA
CL(10:0/10:0/20:1(11Z)/22:0) => 2-MLCL(10:0/0:0/20:1(11Z)/22:0); enzyme: Cardiolipin-specific deacylase 1, mitochondrial; found in 2 microbes, among them Saccharomyces cerevisiae, Schizosaccharomyces pombe; source RHEA
CL(10:0/10:0/20:1(11Z)/22:1(11Z)) => 2-MLCL(10:0/0:0/20:1(11Z)/22:1(11Z)); enzyme: Cardiolipin-specific deacylase 1, mitochondrial; found in 2 microbes, among them Saccharomyces cerevisiae, Schizosaccharomyces pombe; source RHEA
CL(10:0/10:0/20:1(11Z)/22:1(9Z)) => 2-MLCL(10:0/0:0/20:1(11Z)/22:1(9Z)); enzyme: Cardiolipin-specific deacylase 1, mitochondrial; found in 2 microbes, among them Saccharomyces cerevisiae, Schizosaccharomyces pombe; source RHEA
CL(10:0/10:0/20:1(11Z)/24:0) => 2-MLCL(10:0/0:0/20:1(11Z)/24:0); enzyme: Cardiolipin-specific deacylase 1, mitochondrial; found in 2 microbes, among them Saccharomyces cerevisiae, Schizosaccharomyces pombe; source RHEA
CL(10:0/10:0/20:1(11Z)/24:1(11Z)) => 2-MLCL(10:0/0:0/20:1(11Z)/24:1(11Z)); enzyme: Cardiolipin-specific deacylase 1, mitochondrial; found in 2 microbes, among them Saccharomyces cerevisiae, Schizosaccharomyces pombe; source RHEA
CL(10:0/10:0/20:1(11Z)/24:1(9Z)) => 2-MLCL(10:0/0:0/20:1(11Z)/24:1(9Z)); enzyme: Cardiolipin-specific deacylase 1, mitochondrial; found in 2 microbes, among them Saccharomyces cerevisiae, Schizosaccharomyces pombe; source RHEA
CL(10:0/10:0/20:1(11Z)/26:0) => 2-MLCL(10:0/0:0/20:1(11Z)/26:0); enzyme: Cardiolipin-specific deacylase 1, mitochondrial; found in 2 microbes, among them Saccharomyces cerevisiae, Schizosaccharomyces pombe; source RHEA
CL(10:0/10:0/20:1(11Z)/26:1(11Z)) => 2-MLCL(10:0/0:0/20:1(11Z)/26:1(11Z)); enzyme: Cardiolipin-specific deacylase 1, mitochondrial; found in 2 microbes, among them Saccharomyces cerevisiae, Schizosaccharomyces pombe; source RHEA
CL(10:0/10:0/20:1(11Z)/28:0) => 2-MLCL(10:0/0:0/20:1(11Z)/28:0); enzyme: Cardiolipin-specific deacylase 1, mitochondrial; found in 2 microbes, among them Saccharomyces cerevisiae, Schizosaccharomyces pombe; source RHEA
CL(10:0/10:0/20:1(13Z)/22:0) => 2-MLCL(10:0/0:0/20:1(13Z)/22:0); enzyme: Cardiolipin-specific deacylase 1, mitochondrial; found in 2 microbes, among them Saccharomyces cerevisiae, Schizosaccharomyces pombe; source RHEA
CL(10:0/10:0/20:1(13Z)/22:1(9Z)) => 2-MLCL(10:0/0:0/20:1(13Z)/22:1(9Z)); enzyme: Cardiolipin-specific deacylase 1, mitochondrial; found in 2 microbes, among them Saccharomyces cerevisiae, Schizosaccharomyces pombe; source RHEA
CL(10:0/10:0/23:1(11Z)/27:1(9Z)) => 2-MLCL(10:0/0:0/23:1(11Z)/27:1(9Z)); enzyme: Cardiolipin-specific deacylase 1, mitochondrial; found in 2 microbes, among them Saccharomyces cerevisiae, Schizosaccharomyces pombe; source RHEA
CL(10:0/10:0/23:1(11Z)/29:0) => 2-MLCL(10:0/0:0/23:1(11Z)/29:0); enzyme: Cardiolipin-specific deacylase 1, mitochondrial; found in 2 microbes, among them Saccharomyces cerevisiae, Schizosaccharomyces pombe; source RHEA
CL(10:0/10:0/23:1(9Z)/25:0) => 2-MLCL(10:0/0:0/23:1(9Z)/25:0); enzyme: Cardiolipin-specific deacylase 1, mitochondrial; found in 2 microbes, among them Saccharomyces cerevisiae, Schizosaccharomyces pombe; source RHEA
CL(10:0/10:0/23:1(9Z)/25:1(11Z)) => 2-MLCL(10:0/0:0/23:1(9Z)/25:1(11Z)); enzyme: Cardiolipin-specific deacylase 1, mitochondrial; found in 2 microbes, among them Saccharomyces cerevisiae, Schizosaccharomyces pombe; source RHEA
CL(10:0/10:0/23:1(9Z)/25:1(9Z)) => 2-MLCL(10:0/0:0/23:1(9Z)/25:1(9Z)); enzyme: Cardiolipin-specific deacylase 1, mitochondrial; found in 2 microbes, among them Saccharomyces cerevisiae, Schizosaccharomyces pombe; source RHEA
CL(10:0/10:0/23:1(9Z)/27:0) => 2-MLCL(10:0/0:0/23:1(9Z)/27:0); enzyme: Cardiolipin-specific deacylase 1, mitochondrial; found in 2 microbes, among them Saccharomyces cerevisiae, Schizosaccharomyces pombe; source RHEA
CL(10:0/10:0/23:1(9Z)/27:1(11Z)) => 2-MLCL(10:0/0:0/23:1(9Z)/27:1(11Z)); enzyme: Cardiolipin-specific deacylase 1, mitochondrial; found in 2 microbes, among them Saccharomyces cerevisiae, Schizosaccharomyces pombe; source RHEA
CL(10:0/10:0/23:1(9Z)/27:1(9Z)) => 2-MLCL(10:0/0:0/23:1(9Z)/27:1(9Z)); enzyme: Cardiolipin-specific deacylase 1, mitochondrial; found in 2 microbes, among them Saccharomyces cerevisiae, Schizosaccharomyces pombe; source RHEA
CL(10:0/10:0/23:1(9Z)/29:0) => 2-MLCL(10:0/0:0/23:1(9Z)/29:0); enzyme: Cardiolipin-specific deacylase 1, mitochondrial; found in 2 microbes, among them Saccharomyces cerevisiae, Schizosaccharomyces pombe; source RHEA
CL(10:0/10:0/24:0/26:0) => 2-MLCL(10:0/0:0/24:0/26:0); enzyme: Cardiolipin-specific deacylase 1, mitochondrial; found in 2 microbes, among them Saccharomyces cerevisiae, Schizosaccharomyces pombe; source RHEA
CL(10:0/10:0/24:0/26:1(11Z)) => 2-MLCL(10:0/0:0/24:0/26:1(11Z)); enzyme: Cardiolipin-specific deacylase 1, mitochondrial; found in 2 microbes, among them Saccharomyces cerevisiae, Schizosaccharomyces pombe; source RHEA
CL(10:0/10:0/24:0/28:0) => 2-MLCL(10:0/0:0/24:0/28:0); enzyme: Cardiolipin-specific deacylase 1, mitochondrial; found in 2 microbes, among them Saccharomyces cerevisiae, Schizosaccharomyces pombe; source RHEA
CL(10:0/10:0/24:0/28:1(11Z)) => 2-MLCL(10:0/0:0/24:0/28:1(11Z)); enzyme: Cardiolipin-specific deacylase 1, mitochondrial; found in 2 microbes, among them Saccharomyces cerevisiae, Schizosaccharomyces pombe; source RHEA
CL(10:0/10:0/24:1(11Z)/24:0) => 2-MLCL(10:0/0:0/24:1(11Z)/24:0); enzyme: Cardiolipin-specific deacylase 1, mitochondrial; found in 2 microbes, among them Saccharomyces cerevisiae, Schizosaccharomyces pombe; source RHEA
CL(10:0/10:0/24:1(11Z)/26:0) => 2-MLCL(10:0/0:0/24:1(11Z)/26:0); enzyme: Cardiolipin-specific deacylase 1, mitochondrial; found in 2 microbes, among them Saccharomyces cerevisiae, Schizosaccharomyces pombe; source RHEA
CL(10:0/10:0/24:1(11Z)/26:1(11Z)) => 2-MLCL(10:0/0:0/24:1(11Z)/26:1(11Z)); enzyme: Cardiolipin-specific deacylase 1, mitochondrial; found in 2 microbes, among them Saccharomyces cerevisiae, Schizosaccharomyces pombe; source RHEA
CL(10:0/10:0/24:1(11Z)/28:0) => 2-MLCL(10:0/0:0/24:1(11Z)/28:0); enzyme: Cardiolipin-specific deacylase 1, mitochondrial; found in 2 microbes, among them Saccharomyces cerevisiae, Schizosaccharomyces pombe; source RHEA
CL(10:0/10:0/24:1(11Z)/28:1(11Z)) => 2-MLCL(10:0/0:0/24:1(11Z)/28:1(11Z)); enzyme: Cardiolipin-specific deacylase 1, mitochondrial; found in 2 microbes, among them Saccharomyces cerevisiae, Schizosaccharomyces pombe; source RHEA
CL(10:0/10:0/24:1(9Z)/24:0) => 2-MLCL(10:0/0:0/24:1(9Z)/24:0); enzyme: Cardiolipin-specific deacylase 1, mitochondrial; found in 2 microbes, among them Saccharomyces cerevisiae, Schizosaccharomyces pombe; source RHEA
CL(10:0/10:0/24:1(9Z)/26:0) => 2-MLCL(10:0/0:0/24:1(9Z)/26:0); enzyme: Cardiolipin-specific deacylase 1, mitochondrial; found in 2 microbes, among them Saccharomyces cerevisiae, Schizosaccharomyces pombe; source RHEA
CL(10:0/10:0/24:1(9Z)/26:1(11Z)) => 2-MLCL(10:0/0:0/24:1(9Z)/26:1(11Z)); enzyme: Cardiolipin-specific deacylase 1, mitochondrial; found in 2 microbes, among them Saccharomyces cerevisiae, Schizosaccharomyces pombe; source RHEA
CL(10:0/10:0/24:1(9Z)/28:0) => 2-MLCL(10:0/0:0/24:1(9Z)/28:0); enzyme: Cardiolipin-specific deacylase 1, mitochondrial; found in 2 microbes, among them Saccharomyces cerevisiae, Schizosaccharomyces pombe; source RHEA
CL(10:0/10:0/24:1(9Z)/28:1(11Z)) => 2-MLCL(10:0/0:0/24:1(9Z)/28:1(11Z)); enzyme: Cardiolipin-specific deacylase 1, mitochondrial; found in 2 microbes, among them Saccharomyces cerevisiae, Schizosaccharomyces pombe; source RHEA
CL(10:0/10:0/25:0/25:1(11Z)) => 2-MLCL(10:0/0:0/25:0/25:1(11Z)); enzyme: Cardiolipin-specific deacylase 1, mitochondrial; found in 2 microbes, among them Saccharomyces cerevisiae, Schizosaccharomyces pombe; source RHEA
CL(10:0/10:0/25:0/25:1(9Z)) => 2-MLCL(10:0/0:0/25:0/25:1(9Z)); enzyme: Cardiolipin-specific deacylase 1, mitochondrial; found in 2 microbes, among them Saccharomyces cerevisiae, Schizosaccharomyces pombe; source RHEA
CL(10:0/10:0/25:0/27:0) => 2-MLCL(10:0/0:0/25:0/27:0); enzyme: Cardiolipin-specific deacylase 1, mitochondrial; found in 2 microbes, among them Saccharomyces cerevisiae, Schizosaccharomyces pombe; source RHEA
CL(10:0/10:0/25:0/27:1(11Z)) => 2-MLCL(10:0/0:0/25:0/27:1(11Z)); enzyme: Cardiolipin-specific deacylase 1, mitochondrial; found in 2 microbes, among them Saccharomyces cerevisiae, Schizosaccharomyces pombe; source RHEA
CL(10:0/10:0/25:0/27:1(9Z)) => 2-MLCL(10:0/0:0/25:0/27:1(9Z)); enzyme: Cardiolipin-specific deacylase 1, mitochondrial; found in 2 microbes, among them Saccharomyces cerevisiae, Schizosaccharomyces pombe; source RHEA
CL(10:0/10:0/25:1(11Z)/27:0) => 2-MLCL(10:0/0:0/25:1(11Z)/27:0); enzyme: Cardiolipin-specific deacylase 1, mitochondrial; found in 2 microbes, among them Saccharomyces cerevisiae, Schizosaccharomyces pombe; source RHEA
CL(10:0/10:0/25:1(11Z)/27:1(11Z)) => 2-MLCL(10:0/0:0/25:1(11Z)/27:1(11Z)); enzyme: Cardiolipin-specific deacylase 1, mitochondrial; found in 2 microbes, among them Saccharomyces cerevisiae, Schizosaccharomyces pombe; source RHEA
CL(10:0/10:0/25:1(11Z)/27:1(9Z)) => 2-MLCL(10:0/0:0/25:1(11Z)/27:1(9Z)); enzyme: Cardiolipin-specific deacylase 1, mitochondrial; found in 2 microbes, among them Saccharomyces cerevisiae, Schizosaccharomyces pombe; source RHEA
CL(10:0/10:0/25:1(9Z)/27:0) => 2-MLCL(10:0/0:0/25:1(9Z)/27:0); enzyme: Cardiolipin-specific deacylase 1, mitochondrial; found in 2 microbes, among them Saccharomyces cerevisiae, Schizosaccharomyces pombe; source RHEA
CL(10:0/10:0/25:1(9Z)/27:1(11Z)) => 2-MLCL(10:0/0:0/25:1(9Z)/27:1(11Z)); enzyme: Cardiolipin-specific deacylase 1, mitochondrial; found in 2 microbes, among them Saccharomyces cerevisiae, Schizosaccharomyces pombe; source RHEA
CL(10:0/10:0/25:1(9Z)/27:1(9Z)) => 2-MLCL(10:0/0:0/25:1(9Z)/27:1(9Z)); enzyme: Cardiolipin-specific deacylase 1, mitochondrial; found in 2 microbes, among them Saccharomyces cerevisiae, Schizosaccharomyces pombe; source RHEA
CL(10:0/10:0/26:0/26:1(11Z)) => 2-MLCL(10:0/0:0/26:0/26:1(11Z)); enzyme: Cardiolipin-specific deacylase 1, mitochondrial; found in 2 microbes, among them Saccharomyces cerevisiae, Schizosaccharomyces pombe; source RHEA
CL(10:0/12:0(3-OH)/10:0/12:0(3-OH)) => 2-MLCL(10:0/12:0(3-OH)/10:0/0:0); enzyme: Cardiolipin-specific deacylase 1, mitochondrial; found in 2 microbes, among them Saccharomyces cerevisiae, Schizosaccharomyces pombe; source RHEA
CL(10:0/12:0/10:0/12:0) => 2-MLCL(10:0/0:0/10:0/12:0); enzyme: Cardiolipin-specific deacylase 1, mitochondrial; found in 2 microbes, among them Saccharomyces cerevisiae, Schizosaccharomyces pombe; source RHEA
CL(10:0/12:0/12:0/24:0) => 2-MLCL(10:0/0:0/12:0/24:0); enzyme: Cardiolipin-specific deacylase 1, mitochondrial; found in 2 microbes, among them Saccharomyces cerevisiae, Schizosaccharomyces pombe; source RHEA
CL(10:0/12:0/12:0/26:0) => 2-MLCL(10:0/0:0/12:0/26:0); enzyme: Cardiolipin-specific deacylase 1, mitochondrial; found in 2 microbes, among them Saccharomyces cerevisiae, Schizosaccharomyces pombe; source RHEA
CL(10:0/12:0/12:0/26:1(11Z)) => 2-MLCL(10:0/0:0/12:0/26:1(11Z)); enzyme: Cardiolipin-specific deacylase 1, mitochondrial; found in 2 microbes, among them Saccharomyces cerevisiae, Schizosaccharomyces pombe; source RHEA
CL(10:0/12:0/12:0/28:0) => 2-MLCL(10:0/0:0/12:0/28:0); enzyme: Cardiolipin-specific deacylase 1, mitochondrial; found in 2 microbes, among them Saccharomyces cerevisiae, Schizosaccharomyces pombe; source RHEA
CL(10:0/12:0/12:0/28:1(11Z)) => 2-MLCL(10:0/0:0/12:0/28:1(11Z)); enzyme: Cardiolipin-specific deacylase 1, mitochondrial; found in 2 microbes, among them Saccharomyces cerevisiae, Schizosaccharomyces pombe; source RHEA
CL(10:0/12:0/12:0/30:0) => 2-MLCL(10:0/0:0/12:0/30:0); enzyme: Cardiolipin-specific deacylase 1, mitochondrial; found in 2 microbes, among them Saccharomyces cerevisiae, Schizosaccharomyces pombe; source RHEA
CL(10:0/12:0/14:0/22:0) => 2-MLCL(10:0/0:0/14:0/22:0); enzyme: Cardiolipin-specific deacylase 1, mitochondrial; found in 2 microbes, among them Saccharomyces cerevisiae, Schizosaccharomyces pombe; source RHEA
CL(10:0/12:0/14:0/24:0) => 2-MLCL(10:0/0:0/14:0/24:0); enzyme: Cardiolipin-specific deacylase 1, mitochondrial; found in 2 microbes, among them Saccharomyces cerevisiae, Schizosaccharomyces pombe; source RHEA
CL(10:0/12:0/14:0/24:1(11Z)) => 2-MLCL(10:0/0:0/14:0/24:1(11Z)); enzyme: Cardiolipin-specific deacylase 1, mitochondrial; found in 2 microbes, among them Saccharomyces cerevisiae, Schizosaccharomyces pombe; source RHEA
CL(10:0/12:0/14:0/24:1(9Z)) => 2-MLCL(10:0/0:0/14:0/24:1(9Z)); enzyme: Cardiolipin-specific deacylase 1, mitochondrial; found in 2 microbes, among them Saccharomyces cerevisiae, Schizosaccharomyces pombe; source RHEA
CL(10:0/12:0/14:0/26:0) => 2-MLCL(10:0/0:0/14:0/26:0); enzyme: Cardiolipin-specific deacylase 1, mitochondrial; found in 2 microbes, among them Saccharomyces cerevisiae, Schizosaccharomyces pombe; source RHEA
CL(10:0/12:0/14:0/26:1(11Z)) => 2-MLCL(10:0/0:0/14:0/26:1(11Z)); enzyme: Cardiolipin-specific deacylase 1, mitochondrial; found in 2 microbes, among them Saccharomyces cerevisiae, Schizosaccharomyces pombe; source RHEA
CL(10:0/12:0/14:0/28:0) => 2-MLCL(10:0/0:0/14:0/28:0); enzyme: Cardiolipin-specific deacylase 1, mitochondrial; found in 2 microbes, among them Saccharomyces cerevisiae, Schizosaccharomyces pombe; source RHEA
CL(10:0/12:0/14:0/28:1(11Z)) => 2-MLCL(10:0/0:0/14:0/28:1(11Z)); enzyme: Cardiolipin-specific deacylase 1, mitochondrial; found in 2 microbes, among them Saccharomyces cerevisiae, Schizosaccharomyces pombe; source RHEA
CL(10:0/12:0/14:0/30:0) => 2-MLCL(10:0/0:0/14:0/30:0); enzyme: Cardiolipin-specific deacylase 1, mitochondrial; found in 2 microbes, among them Saccharomyces cerevisiae, Schizosaccharomyces pombe; source RHEA
CL(10:0/12:0/14:1(11Z)/24:0) => 2-MLCL(10:0/0:0/14:1(11Z)/24:0); enzyme: Cardiolipin-specific deacylase 1, mitochondrial; found in 2 microbes, among them Saccharomyces cerevisiae, Schizosaccharomyces pombe; source RHEA
CL(10:0/12:0/14:1(11Z)/24:1(11Z)) => 2-MLCL(10:0/0:0/14:1(11Z)/24:1(11Z)); enzyme: Cardiolipin-specific deacylase 1, mitochondrial; found in 2 microbes, among them Saccharomyces cerevisiae, Schizosaccharomyces pombe; source RHEA
CL(10:0/12:0/14:1(11Z)/24:1(9Z)) => 2-MLCL(10:0/0:0/14:1(11Z)/24:1(9Z)); enzyme: Cardiolipin-specific deacylase 1, mitochondrial; found in 2 microbes, among them Saccharomyces cerevisiae, Schizosaccharomyces pombe; source RHEA
CL(10:0/12:0/14:1(11Z)/26:0) => 2-MLCL(10:0/0:0/14:1(11Z)/26:0); enzyme: Cardiolipin-specific deacylase 1, mitochondrial; found in 2 microbes, among them Saccharomyces cerevisiae, Schizosaccharomyces pombe; source RHEA
CL(10:0/12:0/14:1(11Z)/26:1(11Z)) => 2-MLCL(10:0/0:0/14:1(11Z)/26:1(11Z)); enzyme: Cardiolipin-specific deacylase 1, mitochondrial; found in 2 microbes, among them Saccharomyces cerevisiae, Schizosaccharomyces pombe; source RHEA
CL(10:0/12:0/14:1(11Z)/28:0) => 2-MLCL(10:0/0:0/14:1(11Z)/28:0); enzyme: Cardiolipin-specific deacylase 1, mitochondrial; found in 2 microbes, among them Saccharomyces cerevisiae, Schizosaccharomyces pombe; source RHEA
CL(10:0/12:0/14:1(11Z)/28:1(11Z)) => 2-MLCL(10:0/0:0/14:1(11Z)/28:1(11Z)); enzyme: Cardiolipin-specific deacylase 1, mitochondrial; found in 2 microbes, among them Saccharomyces cerevisiae, Schizosaccharomyces pombe; source RHEA
CL(10:0/12:0/14:1(11Z)/30:0) => 2-MLCL(10:0/0:0/14:1(11Z)/30:0); enzyme: Cardiolipin-specific deacylase 1, mitochondrial; found in 2 microbes, among them Saccharomyces cerevisiae, Schizosaccharomyces pombe; source RHEA
CL(10:0/12:0/14:1(9Z)/24:0) => 2-MLCL(10:0/0:0/14:1(9Z)/24:0); enzyme: Cardiolipin-specific deacylase 1, mitochondrial; found in 2 microbes, among them Saccharomyces cerevisiae, Schizosaccharomyces pombe; source RHEA
CL(10:0/12:0/14:1(9Z)/24:1(11Z)) => 2-MLCL(10:0/0:0/14:1(9Z)/24:1(11Z)); enzyme: Cardiolipin-specific deacylase 1, mitochondrial; found in 2 microbes, among them Saccharomyces cerevisiae, Schizosaccharomyces pombe; source RHEA
CL(10:0/12:0/14:1(9Z)/24:1(9Z)) => 2-MLCL(10:0/0:0/14:1(9Z)/24:1(9Z)); enzyme: Cardiolipin-specific deacylase 1, mitochondrial; found in 2 microbes, among them Saccharomyces cerevisiae, Schizosaccharomyces pombe; source RHEA
CL(10:0/12:0/14:1(9Z)/26:0) => 2-MLCL(10:0/0:0/14:1(9Z)/26:0); enzyme: Cardiolipin-specific deacylase 1, mitochondrial; found in 2 microbes, among them Saccharomyces cerevisiae, Schizosaccharomyces pombe; source RHEA

Reaction type: Deacylation